Organism: Mus musculus
Assembly: Heterodimer

Components:
- magnesium ion (CHEBI:39128)
- Atp4b (Potassium-transporting ATPase subunit beta, UniProt P50992), 1 copy
- Atp4a (Potassium-transporting ATPase alpha chain 1, UniProt Q64436), 1 copy

EC: 7.2.2.19
Rhea reactions: RHEA:22044
Evidence: biological system reconstruction evidence based on orthology evidence used in manual assertion (ECO:0005544)
References: PMID 19064992

Complex: Hydrogen:potassium-exchanging ATPase complex
Complex Portal accession: CPX-3075
Also called: hydrogen:potassium-transporting ATPase complex; gastric H(+)/K(+) ATPase; gastric H,K-ATPase

Catalyzes the hydrolysis of ATP coupled with the exchange of H+ (outwards) and K+ (inwards) ions across the plasma membrane.

Gene Ontology: P-type potassium:proton transporter activity (GO:0008900); ATP binding (GO:0005524); potassium ion binding (GO:0030955); proton binding (GO:1901691); potassium ion transmembrane transport (GO:0071805); hydrogen:potassium-exchanging ATPase complex (GO:0005889)